FD137 nitrosourea
Homo sapiens, Comparative Toxicogenomics Database, MeSH C471268

FD137 nitrosourea results in decreased activity of protein:
- EGFR (PMID 14991862)

FD137 nitrosourea metabolite results in decreased expression of mRNA:
- FOS (PMID 14991862)

FD137 nitrosourea results in decreased expression of mRNA:
- FOS (PMID 14991862)

Interactions in context:
- [FD137 nitrosourea inhibits the reaction [EGF protein results in increased phosphorylation of EGFR protein]] which results in decreased expression of FOS mRNA (PMID 14991862)
- [FD137 nitrosourea metabolite inhibits the reaction [EGF protein results in increased phosphorylation of EGFR protein]] which results in decreased expression of FOS mRNA (PMID 14991862)
